CASC3 (cancer susceptibility candidate 3)
Signalling relations curated in SPIKE. Organism: Homo sapiens.

Interacts with: EIF4A3 (Y2H) [PMID 14973490, 17145710]; MAGOH (Y2H) [PMID 14973490, 17145710]; RBM8A (Y2H) [PMID 17145710]; STAU1 (Y2H) [PMID 17145710]